Relations of Homo sapiens MAPK15 in PhosphoSitePlus, through Pathway Commons

MAPK15 controls phosphorylation of JUN [PMID 1496019, 1922387, 7737130, 7744008, 8072547, 8137421 and 143 more]; NFKBIA [PMID 7479976, 7739562, 7796813, 7878466, 8550590, 8649784 and 110 more].